Pathway: protein lipoylation via endogenous pathway
Organism: Shewanella baltica (strain OS223)

Class: Protein modification

Sub-pathway: protein N(6)-(lipoyl)lysine from octanoyl-[acyl-carrier-protein]
Step 1 of 2: Octanoyltransferase, gene lipB (Sbal223_1086), UniProt B8E4W5, EC 2.3.1.181
  octanoyl-[ACP] + L-lysyl-[protein] = N(6)-octanoyl-L-lysyl-[protein] + holo-[ACP] + H(+) [RHEA:17665]
  Location: Cytoplasm
  Evidence for the pathway: by sequence model
Step 2 of 2: Lipoyl synthase, gene lipA (Sbal223_1085), UniProt B8E4W4, EC 2.8.1.8
  [[Fe-S] cluster scaffold protein carrying a second [4Fe-4S](2+) cluster] + N(6)-octanoyl-L-lysyl-[protein] + 2 oxidized [2Fe-2S]-[ferredoxin] + 2 S-adenosyl-L-methionine + 4 H(+) = [[Fe-S] cluster scaffold protein] + N(6)-[(R)-dihydrolipoyl]-L-lysyl-[protein] + 4 Fe(3+) + 2 hydrogen sulfide + 2 5'-deoxyadenosine + 2 L-methionine + 2 reduced [2Fe-2S]-[ferredoxin] [RHEA:16585]
  Cofactors: [4Fe-4S] cluster
  Location: Cytoplasm
  Evidence for the pathway: by sequence model
